HSP82 (SGD:S000006161)
Organism: Saccharomyces cerevisiae S288C
Type: Gene Ontology causal activity model

Annotated activities:
- HSP82 has ATP hydrolysis activity [direct assay, mutant phenotype: PMID 12235160, PMID 27068472]
- HSP82 acts in positive regulation of telomere maintenance via telomerase [direct assay, mutant phenotype: PMID 17954556]
- HSP82 acts in mitochondrial protein import pathway [physical interaction: PMID 12526792]
- HSP82 acts in response to osmotic stress [mutant phenotype: PMID 16487343]
- HSP82 acts in 'de novo' protein folding [direct assay, mutant phenotype: PMID 10564510, PMID 9371781]
- HSP82 acts in proteasome assembly [direct assay, mutant phenotype: PMID 12853471]
- HSP82 acts in protein refolding [mutant phenotype: PMID 9371781]
- HSP82 acts in box C/D snoRNP assembly [mutant phenotype: PMID 18268103]
- HSP82 acts in protein maturation [mutant phenotype: PMID 27068472]
- HSP82 has protein folding chaperone [direct assay: PMID 10564510]
Other statements:
- HSP82 (located in cytoplasm) [direct assay: PMID 27385335]
- HSP82 (located in cytoplasm) [direct assay: PMID 32920053]
- HSP82 (located in cytoplasm) [high throughput direct assay: PMID 11914276]
- HSP82 (located in cytoplasm) [high throughput direct assay: PMID 14562095]
- HSP82 (located in nucleus) [direct assay: PMID 32920053]